3-hydroxybutyryl-CoA dehydrogenase
KEGG ortholog K00074
Symbol: paaH, hbd, fadB, mmgB
EC: 1.1.1.157

Reactions catalysed
* (S)-3-Hydroxybutanoyl-CoA + NADP+ <=> Acetoacetyl-CoA + NADPH + H+ (R01976)
* 3-Hydroxybutanoyl-CoA + NADP+ <=> Acetoacetyl-CoA + NADPH + H+ (R05576)
* (3S)-3-Hydroxyadipyl-CoA + NAD+ <=> 3-Oxoadipyl-CoA + NADH + H+ (R06941)

Pathways
* Phenylalanine metabolism (map00360)
* Benzoate degradation (map00362)
* Butanoate metabolism (map00650)
* Metabolic pathways (map01100)
* Microbial metabolism in diverse environments (map01120)
* Carbon metabolism (map01200)

Modules
* Phenylacetate degradation, phenylaxetate => acetyl-CoA/succinyl-CoA (M00878)

Functional classification
* Enzymes > 1. Oxidoreductases > 1.1  Acting on the CH-OH group of donors > 1.1.1  With NAD+ or NADP+ as acceptor > 1.1.1.157  3-hydroxybutyryl-CoA dehydrogenase

Genes in model organisms
* Arabidopsis thaliana (thale cress): AT3G15290
* Escherichia coli K-12 MG1655: paaH
* Bacillus subtilis subsp. subtilis 168: mmgB
* Oryza sativa japonica (Japanese rice): 4325632
* Mycobacterium tuberculosis H37Rv: fadB2, fadB3
* Pseudomonas aeruginosa PAO1: PA1628, PA3590

Cross-references
* COG: COG1250
* GO: 0008691

References
* Teufel R et al. Bacterial phenylalanine and phenylacetate catabolic pathway revealed. Proc Natl Acad Sci U S A 107:14390-5 (2010) doi:10.1073/pnas.1005399107
